TGM2 (Homo sapiens): relations recorded in Comparative Toxicogenomics Database
Gene-to-gene relations here were derived automatically, often by joining two papers through a shared chemical. They need not mean that one gene acts on the other.

TGM2 changes the state of MAPK1 [PMID 35844142]; MAPK3 [PMID 35844142].
TGM2 has its expression controlled by ADGRG1 [PMID 30597193]; CDKN1A; ESR1 [PMID 14699072]; IL4 [PMID 27224998]; NOG [PMID 27188386]; RARA [PMID 12075115]; TGFB1 [PMID 30165855].
TGM2 has its state changed by ABCB1 [PMID 15112361, 23117658]; SELENBP1 [PMID 15964820, 29255262]; SLC22A1 [PMID 23117658, 24947867]; SLCO1A2 [PMID 23117658, 24947867]; SLCO1B1 [PMID 23117658, 24947867]; SLCO1B3 [PMID 23117658, 24947867]; SLCO2A1 [PMID 23117658, 24947867]; SLCO2B1 [PMID 23117658, 24947867]; SLCO5A1 [PMID 23117658, 24947867].
TGM2 is affected by 17beta-estradiol [PMID 14699072, 17404688, 19484750, 19619570, 25321415, 30165855 and 2 more]; 2,2',5,5'-tetrachlorobiphenyl [PMID 36804509]; 2,3,7,8-tetrachlorodibenzodioxine [PMID 10910994, 12075115, 15652763, 16480812, 19619570, 21215274 and 4 more]; 2-(2-amino-3-methoxyphenyl)chromen-4-one [PMID 18295389]; 2-bromohexadecanoic acid [PMID 30076181]; 2-palmitoylglycerol [PMID 37199045]; 4,4'-sulfonyldiphenol [PMID 34186270]; 4-\{[(5,5,8,8-tetramethyl-5,6,7,8-tetrahydronaphthalen-2-yl)carbonyl]amino\}benzoic acid [PMID 2884032, 9516142, 16982809]; 4-hexylbenzene-1,3-diol [PMID 21424127]; 7-ketocholesterol [PMID 16480812]; 9-cis-retinoic acid [PMID 9516142, 15964820, 16158052, 17034753, 28689802]; Arsenic Trioxide [PMID 9450572, 11133770]; CD437 [PMID 9516142]; CGP 52608 [PMID 28238834]; LY294002 [PMID 18295389]; N(alpha)-methyl-L-tryptophan [PMID 31054353]; N-nitrosodiethylamine [PMID 21527772]; Rosiglitazone [PMID 16982809, 21515302]; Silver [PMID 28959546]; T-2 toxin [PMID 34581912]; Vitamin D metabolite [PMID 15964820]; aflatoxin B1 [PMID 27153756]; all-trans-4-oxoretinoic acid [PMID 17034753]; all-trans-4-oxoretinol [PMID 17034753]; all-trans-retinoic acid [PMID 2884032, 9450572, 9516142, 10910994, 11133770, 12075115 and 15 more].
TGM2 is affected by all-trans-retinol [PMID 17034753]; aristolochic acid A [PMID 33212167]; arotinoid acid [PMID 10910994, 16158052]; benzo[a]pyrene [PMID 19770486, 22178795, 22228805, 26238291, 27901495, 32234424]; benzo[a]pyrene diol epoxide I [PMID 26238291]; benzo[e]pyrene [PMID 30157460]; benzoates [PMID 29472718]; beta-carotene [PMID 17034753]; beta-naphthoflavone [PMID 32858204]; bexarotene [PMID 17178900, 21622945, 25932594]; bis(2-ethylhexyl) phthalate [PMID 31163220]; bisphenol A [PMID 29275510, 30816183]; bisphenol F [PMID 34186270]; butan-1-ol [PMID 29432896]; cadmium dichloride [PMID 26314618]; calcitriol [PMID 21592394, 26485663]; cobalt dichloride [PMID 19320972, 19376846, 23052192, 24386269]; crocidolite asbestos [PMID 25351596]; cyclosporin A [PMID 19159671, 19770486, 20106945, 25562108, 27989131]; diazinon [PMID 22964155]; dibenz[a,h]anthracene [PMID 16269432]; dimethyl sulfoxide [PMID 15964820]; dorsomorphin [PMID 27188386]; doxorubicin [PMID 15870702, 29803840]; entinostat [PMID 27188386].
TGM2 is affected by enzacamene [PMID 30597193]; ethanol [PMID 10801782, 11696672, 18295389, 29432896, 30319688]; ethylparaben [PMID 37690743]; formaldehyde [PMID 28937961]; glycidyl methacrylate [PMID 36641056]; hemin [PMID 15556610]; isobutanol [PMID 29432896]; isoxazoles [PMID 15850984]; ivermectin [PMID 32959892]; methapyrilene [PMID 30157460]; mono(2-ethylhexyl) phthalate [PMID 36695872]; monodansylcadaverine [PMID 16170020, 16382148]; nickel atom [PMID 24768652, 25583101]; paracetamol [PMID 21420995, 25704631, 29067470, 33387578]; pinocembrin [PMID 18295389]; piroxicam [PMID 21858171]; poly(ethylene glycol) [PMID 24888373]; polychlorobiphenyl [PMID 21334430]; potassium chromate [PMID 22714537]; progesterone [PMID 17404688, 20726854, 21540246]; quercetin; quercitrin [PMID 25193878]; raloxifene hydrochloride [PMID 14699072]; retinoid [PMID 12075115]; silicon dioxide [PMID 23221170, 25351596, 25895662].
TGM2 is affected by sodium arsenite [PMID 33939924]; sulindac [PMID 15190207]; sunitinib [PMID 31533062]; tamibarotene [PMID 2884032]; tamoxifen [PMID 14699072, 17555576]; temozolomide [PMID 31758290]; tert-butyl hydroperoxide [PMID 15336504]; testosterone [PMID 21592394]; thapsigargin [PMID 16382148]; thiophenes [PMID 16140955]; trichostatin A [PMID 26705709]; triclosan [PMID 30510588]; tris(2-butoxyethyl) phosphate [PMID 29024780]; valproic acid [PMID 23179753, 25979313, 26272509, 27188386, 28001369, 29154799]; zoledronic acid [PMID 24714768].
TGM2 is in a complex with CAPRIN1; H3-4; H4C1; H4C11; H4C12; H4C13; H4C14; H4C15; H4C16; H4C2; H4C3; H4C4; H4C5; H4C6; H4C8; H4C9; RELA; RORA.